Relations of Homo sapiens SSX2B in Comparative Toxicogenomics Database, through Pathway Commons

SSX2B is affected by temozolomide [PMID 31758290].